Regulon: YdcR regulon
Species: Polaromonas naphthalenivorans CJ2
Database: RegPrecise 3
Regulator family: GntR/MocR
Regulator locus tag: Pnap_2093
Regulog: YdcR - Comamonadaceae
Regulator type: Transcription factor
Size: 3 genes in 1 operons
Method: comparative genomics reconstruction; positions are relative to the first gene's start codon

Regulated operons:
- COG0348-COG2863-COG3258. Site: AACTGATATGGTTTT-(9)-AACTGCATCTTACGC at -98 (score 7.9). Genes: COG0348 (Pnap_2096): Polyferredoxin; COG2863 (Pnap_2095): Probable cytochrome c2; COG3258 (Pnap_2094): Putative diheme cytochrome c-553.
